Category: G protein subunits alpha, group q
Organism: Homo sapiens
Source: HGNC, mainclass

Members (4):
- GNA11, GNA14, GNA15, GNAQ